MNXR112967: germacra-1(10),4,11(13)-trien-12-ol,[reduced NADPH---hemoprotein reductase]:oxygen oxidoreductase

Reaction: germacra-1(10),4,11(13)-trien-12-oate + 2 [Oxidized NADPH---hemoprotein reductase] + 3 H2O = germacra-1(10),4,11(13)-trien-12-ol + 2 [Reduced NADPH---hemoprotein reductase] + 2 O2
Not balanced or not checked.
Compounds:
- germacra-1(10),4,11(13)-trien-12-oate (MNXM1830; chebi:61301), C15H21O2, charge -1, SMILES C=C(C(=O)[O-])[C@H]1C/C=C(\C)CC/C=C(\C)CC1
- [Oxidized NADPH---hemoprotein reductase] (MNXM729103; keggC:C03161)
- H2O (WATER; mnx:WATER), H2O, charge 0, SMILES [H]O[H]
- germacra-1(10),4,11(13)-trien-12-ol (MNXM1831; chebi:62090), C15H24O, charge 0, SMILES C=C(CO)[C@H]1C/C=C(\C)CC/C=C(\C)CC1
- [Reduced NADPH---hemoprotein reductase] (MNXM728239; keggC:C03024)
- O2 (MNXM735438; chebi:15379), O2, charge 0, SMILES O=O
EC numbers: 1.14.14.95 (germacrene A hydroxylase)

The same reaction in each source database:
- KEGG R09548 (germacra-1(10),4,11(13)-trien-12-ol,[reduced NADPH---hemoprotein reductase]:oxygen oxidoreductase): Germacra-1(10),4,11(13)-trien-12-ol + 2 [Reduced NADPH---hemoprotein reductase] + 2 Oxygen <=> Germacrene A acid + 2 [Oxidized NADPH---hemoprotein reductase] + 3 H2O
